Automatic matches of the figure's words to Homo sapiens gene names (unchecked): ATG101, ATG13, ULK1, ATG9A, ATG5, ATG12, C3, NCOA4, GPX4

Caption: Mechanisms of autophagy and ferroptosis in diabetic complications. The process of autophagy is divided into five different stages: initiation, vesicle nucleation, vesicle elongation, vesicle fusion, and cargo degradation. Each stage can affect ferroptosis by influencing iron metabolism, GPX4 expression, and the lipid peroxidation pathway. The figure was generated with Figure Draw
Paper: Crosstalk between autophagy and ferroptosis in diabetes. Erlian Xie, et al. Genes Dis. 2026 Jul;13(4). PMC13050090, F2
Pathway figure: Autophagy and ferroptosis in diabetic complications
